Pathway figure: NFKB pathway in skeletal muscles
Paper: NF-κB signaling in skeletal muscle: prospects for intervention in muscle diseases. Foteini Mourkioti, et al. J Mol Med. 2008 Jul;86(7):747-759. PMC2480606, Fig. 2
Possible Homo sapiens genes, matched automatically to the figure's text: BAX, BCL3, CCND1, YY1

Caption: NF-κB pathway in skeletal muscles. NF-κB binds on κB sites of the cyclin D1 promoter and regulates its transcription. Moreover, the p65/p50 heterodimer complex binds to the transcriptional repressor YY1, resulting in inhibition of skeletal myogenesis. TNF-α and TWEAK activation regulates MyoD1 expression through a p65/p50 complex. In response to TNF signaling, PW1 associates with TRAF2, induces Bax translocation in mitochondria, and through activation of caspases, leads to inhibition of muscle differentiation. TNF-α signaling is important for the activation of satellite cells during muscle regeneration, through the MAP kinase p38. Synergistic effects of TNF and INF-γ result in muscle atrophy. Stable expression of constitutively active CnA in C2C12 cells induces NF-κB activation in a TNF-α-independent mechanism. Intracellular calcium in muscle cells activates calpain 3, which induces IκBα degradation, leading to NF-κB activation and translocation into the nucleus, where it regulates expression of survival genes. Upon denervation-induced atrophy, NF-κB binds on the promoter of MuRF1. Upon unloaded-induced atrophy, complexes comprising of p50 and Bcl-3 subunits are activated and translocate into the nucleus to regulate transcription of target genes. MuRF1 Murine ring finger-1, YY1 YinYang1, PW1/Peg3 paternally expressed 3, TWEAK TNF weak inducer of apoptosis, CnA activated form of calcineurin A, Bax Bcl-2-associated X protein, TRAF2 TNF-receptor-associated factor 2, RIP receptor-interacting protein, TNFR1 tumor necrosis factor receptor 1, INF-γR1 interferon-γ receptor 1, IKK IκB kinase, NEMO NF-κB essential modulator
